EC 2.6.1.74: cephalosporin-C transaminase (BRENDA)
Reaction: (7R)-7-(5-carboxy-5-oxopentanoyl)aminocephalosporinate + D-glutamate = cephalosporin C + 2-oxoglutarate
Class: Transferases > Transferring nitrogenous groups > Transaminases
Synonyms: aminotransferase, cephalosporin C
KEGG pathways: Biosynthesis of secondary metabolites; Penicillin and cephalosporin biosynthesis

Aretz, W.; Sauber, K. Novel D-amino acid transaminase (1988), Ann. N. Y. Acad. Sci., 542, 366-370.
Organisms: Bacillus licheniformis
Protein: ATCC 9945
Substrates and products: cephalosporin C + 2-oxoglutarate -> 7-(5-carboxy-5-oxopentanoyl)aminocephalosporinate + D-glutamate (product: i.e. alpha-ketoadipyl-7-aminocephalosporanic acid + D-Glu); D-Ala-D-Ala + 2-oxoadipate -> ? + 2-aminoadipate; D-alanine + 2-oxoadipate -> pyruvate + 2-aminoadipate; D-alanine + 2-oxoglutarate -> pyruvate + L-glutamate; D-aspartate + 2-oxoadipate -> oxaloacetate + 2-aminoadipate; D-cystine + 2-oxoadipate -> ? + 2-aminoadipate; D-glutamate + 2-oxoadipate -> 2-oxoglutarate + 2-aminoadipate; D-leucine + 2-oxoadipate -> 4-methyl-2-oxopentanoate + 2-aminoadipate; D-methionine + 2-oxoadipate -> 4-methylsulfanyl-2-oxobutanoate + 2-aminoadipate; D-serine + 2-oxoadipate -> 3-hydroxy-2-oxopropanoate + 2-aminoadipate; D-tryptophan + 2-oxoadipate -> 3-indole-2-oxopropanoate + 2-aminoadipate; D-valine + 2-oxoadipate -> 3-methyl-2-oxobutanoate + 2-aminoadipate
Molecular weight: 30000 Da (gel filtration)
pH optimum: 8-9
Storage: -20°C, 2 years, stable
Purification: ATCC 9945, partial